Reactions and enzymes of one metabolic pathway
1. UDP-N-acetyl-alpha-D-glucosamine + ditrans,octacis-undecaprenyl phosphate = UMP + N-acetyl-alpha-D-glucosaminyl-diphospho-ditrans,octacis-undecaprenol
   enzyme: UDP-N-acetylglucosamine-undecaprenyl-phosphate N-acetylglucosaminephosphotransferase (EC 2.7.8.33) [Escherichia coli K-12 wecA; Bacillus subtilis subsp. subtilis str. 168 tagO]
   note: natural substrates
   ids: KEGG R08856; MetaCyc GLCNACPTRANS-RXN; BRENDA BR49478
2. dTDP-4-acetamido-alpha-D-fucose + beta-D-ManNAcA-(1rarr4)-alpha-D-GlcNAc-PP-Und = H+ + alpha-D-Fuc4NAc-(1rarr4)-beta-D-ManNAcA-(1rarr4)-GlcNAc-PP-Und + dTDP
   enzyme: TDP-N-acetylfucosamine:lipid II N-acetylfucosaminyltransferase (EC 2.4.1.325) [Escherichia coli K-12 wecF]
   note: natural substrates
   ids: MetaCyc FUC4NACTRANS-RXN
3. UDP-N-acetyl-alpha-D-mannosaminuronate + alpha-D-GlcNAc-PP-Und = beta-D-ManNAcA-(1rarr4)-alpha-D-GlcNAc-PP-Und + UDP + H+
   enzyme: lipopolysaccharide N-acetylmannosaminouronosyltransferase (EC 2.4.1.180) [Escherichia coli K-12 wecG]
   note: natural substrates
   ids: MetaCyc UDPMANACATRANS-RXN
4. alpha-D-Fuc4NAc-(1rarr4)-beta-D-ManNAcA-(1rarr4)-GlcNAc-PP-Und = enterobacterial common antigen + di-trans,octa-cis-undecaprenyl diphosphate + H+
   enzyme:  (EC 2.4.99)
   note: natural substrates, protein
   ids: MetaCyc RXN-22149
5. alpha-D-Fuc4NAc-(1rarr4)-beta-D-ManNAcA-(1rarr4)-GlcNAc-PP-Und + H+ = alpha-D-Fuc4NAc-(1rarr4)-beta-D-ManNAcA-(1rarr4)-GlcNAc-PP-Und + H+
   enzyme: no enzyme assigned
   note: natural substrates
   ids: MetaCyc TRANS-RXN0-279
Gene names in square brackets are Swiss-Prot proteins with that EC number.

Pathway: enterobacterial common antigen biosynthesis (MetaCyc pathway; reactions matched in BKMS-react)